Reaction: GTP + D-Glucose <-> GDP + D-Glucose 6-phosphate (SABIO-RK)

Mycobacterium tuberculosis: glucokinase (EC 2.7.1.2), ppgK (A5U654). Source: Purification of polyphosphate and ATP glucose phosphotransferase from Mycobacterium tuberculosis H37Ra: evidence that poly(P) and ATP glucokinase activities are catalyzed by the same enzyme (PMID 8381043).
  - D-Glucose + GTP => D-Glucose 6-phosphate + GDP; pH 8.6, 30 °C; kcat/Km(GTP) 2e+05 M^-1 s^-1, kcat 59.83 s^-1, Km(GTP) 0.00029 M, concentration(D-Glucose) 0.0138 M
Oryctolagus cuniculus: hexokinase (EC 2.7.1.1). Source: Solubilization, purification, and properties of rabbit brain hexokinase (PMID 7114848).
  - D-Glucose + GTP => GDP + D-Glucose 6-phosphate; tissue brain; rate law Michaelis-Menten; pH 8.1, 37 °C; concentration(D-Glucose) 0.005 M, Km(GTP) 0.05 M
Solanum chacoense: hexokinase (EC 2.7.1.1).
  - GTP + D-Glucose => D-Glucose 6-phosphate + GDP; rate law Michaelis-Menten; recombinant; pH 8, 30 °C; kcat 0.85 s^-1, Km(GTP) 0.000231 M, kcat/Km(GTP) 3700 M^-1 s^-1, concentration(D-Glucose) 0.005 M
Trypanosoma cruzi: hexokinase (EC 2.7.1.1), Tc00.1047053508951.20 (Q4D3P5), Tc00.1047053510121.20 (Q4DQ27). Source: Regulation of energy metabolism in Trypanosoma (Schizotrypanum) cruzi epimastigotes. I. Hexokinase and phosphofructokinase (PMID 6235452).
  - D-Glucose + GTP => D-Glucose 6-phosphate + GDP; tissue epimastigote; rate law Michaelis-Menten; pH 7.6, 25 °C; concentration(GTP) 6e-05 to 0.001 M, Km(GTP) 0.0021 M, concentration(unknown compound) 0.08 to 0.12 mg/ml, concentration(D-Glucose) 0.002 M